Viral dsRNA:TLR3:TRIF Complex Activates TBK1
Signed pathway graph from Reactome. Organism: Homo sapiens.
Genes (4): IRF3, RIPK1, TBK1, TLR3

- IRF3 is released or formed from ATP, Viral dsRNA:TLR3:TRIF:TBK1:IRF3 Complex
- IRF3-P:IRF3-P is a complex of IRF3
- IRF3-P:IRF3-P activates or gives rise to (+) IRF3-P:IRF3-P
- Viral dsRNA:TLR3:TRIF:TBK1:IRF3 Complex is a complex of Viral dsRNA:TLR3:TRIF:TBK1 Complex, IRF3
- ADP is released or formed from RIPK1, Viral dsRNA:TLR3:TRIF:TBK1:IRF3 Complex, ATP, TBK1, Viral dsRNA:TLR3:TRIF complex
- Viral dsRNA:TLR3:TRIF:TBK1 Complex is a complex of Viral dsRNA:TLR3:TRIF:TBK1:IRF3 Complex, ATP, TBK1, Viral dsRNA:TLR3:TRIF complex